xenolindicin A biosynthetic gene cluster from unidentified unclassified sequences. (MIBiG BGC0001129)

Organism: unidentified unclassified sequences. (NCBI taxon 12908)
Biosynthetic class: NRPS, Type I (release by hydrolysis)
Locus: MIBIG.BGC0001129.1. Evidence linking the locus to the compound: Heterologous expression
Annotation: completeness unknown, quality questionable, entry retired (Low quality entry).

Compounds
- xenolindicin A: C41H73N9O14, 915.5277 Da; class Linear; SMILES OC(=O)[C@@H](NC(=O)[C@H](CCC(=O)O)NC(=O)[C@@H](CCCCN)NC(=O)[C@@H](CO)NC(=O)[C@H](CC(N)=O)NC(=O)[C@@H](CCC(N)=O)NC(=O)CCCCCCCCCCCCC)C(C)O; structure evidence: Mass spectrometry [doi:10.1002/cbic.201402065]; database ids pubchem:139586161, npatlas:NPA011054

Assembly line
Module 1 on - (NRPS type1): condensation (Starter) - adenylation selecting glutamine [Structure-based inference] - epimerase. inactive
Module 2 on - (NRPS type1): condensation (Dual) - adenylation selecting asparagine [Structure-based inference]. inactive
Module 3 on - (NRPS type1): condensation (LCL) - adenylation selecting serine [Structure-based inference] - epimerase. inactive
Module 4 on - (NRPS type1): condensation (Dual) - adenylation selecting lysine [Structure-based inference] - epimerase. inactive
Module 5 on - (NRPS type1): condensation (Dual) - adenylation selecting glutamic acid [Structure-based inference]. inactive
Module 6 on - (NRPS type1): condensation (LCL) - adenylation selecting threonine [Structure-based inference]. inactive

References: PMID 24816640, doi:10.1002/cbic.201402065